Curated chemical-gene interactions, Comparative Toxicogenomics Database
Organism: Homo sapiens

The compound results in decreased activity of protein:
- KCNH2 (PMID 28551711)

Compound: flazolone (MeSH C004811)
